Pathway figure: Generic pathway for plant response to stress
Paper: Calcium Signaling Network in Plants. Narendra Tuteja, et al. Plant Signal Behav. 2007 Mar-Apr;2(2):79-85. PMC2633903, F1

Caption: Generic pathway for plant response to stress. The extracellular stress signal is first perceived by the membrane receptors and then activate large and complex signaling cascade intracellularly including the generation of secondary signal molecules. The signal cascade results into the expression of multiple stress responsive genes, the products of which can provide the stress tolerance directly or indirectly. ABA, abscisic acid; LEA, late embryogenesis abundant; InsP, inositol phosphate; ROS, reactive oxygen species.
